mevalonate pathway

Organism: Saccharomyces cerevisiae S288C
Source: YeastPathways SGD 22.5

Identifier: IPPSYN-PWY
Synonyms: isoprenoid pathway
Pathway class: Fatty Acid and Lipid Biosynthesis

Summary:
The mevalonate (MVA) pathway synthesizes the two common precursors to all isoprenoids: isopentenyl pyrophosphate (IPP) and its isomer, dimethylallyl pyrophosphate (DMAPP). The MVA pathway exists largely in eukaryotes and archaebacteria and is one of two pathways for IPP and DMAPP biosynthesis found in nature. The other pathway, the methylerythritol phosphate (MEP) pathway, exists mainly in eubacteria and higher plants. Yeasts and other fungi employ the MVA pathway for isoprenoid production.

In S. cerevisiae, the MVA pathway begins with the condensation of two molecules of acetyl-CoA by acetoacetyl-CoA thiolase (Erg10p). This reaction forms acetoacetyl-CoA, which reacts with a third molecule of acetyl-CoA via 3-hydroxy-3-methylglutaryl-CoA (HMG-CoA) synthase (Erg13p) to form HMG-CoA. In turn, HMG-CoA is converted to mevalonate by HMG-CoA reductase in two NADPH-dependent reduction steps. This reaction is catalyzed by two isozymes in S. cerevisiae: Hmg1p and Hmg2p. Depending on culture conditions, Hmg1p accounts for around 83% of HMG-CoA reductase activity in wild type cells. After sequential phosphorylation of MVA to MVA-5-diphosphate via MVA kinase (Erg12p) and phospho-MVA kinase (Erg8), MVA-5-diphosphate is decarboxylated in an ATP-dependent manner by MVA pyrophosphate decarboxylase (Mvd1p) to yield IPP. IPP can then go to be isomerized to DMAPP via isopentenyl diphosphate:dimethylallyl diphosphate isomerase (Idi1p).

The addition of IPP units to DMAPP produces short-chain prenyl diphosphates that serve as precursors to many essential metabolites. For example, DMAPP can be sequentially condensed with two molecules of IPP to form farnesyl pyrophosphate (FPP). FPP can undergo a long series of conversion steps in the sterol biosynthesis pathway to produce ergosterol, an important contributor to membrane integrity and the major sterol in S. cerevisiae. In addition to sterols, FPP is a precursor to many other primary metabolites including dolichols, ubiquinones, carotenoids, and polyprenols for protein prenylation.

References: [PMID 23451776][PMID 24520995][PMID 3526336][PMID 19744247][PMID 24227704]

Reactions in order:
1. 2 acetyl-CoA <=> acetoacetyl-CoA + coenzyme A (EC 2.3.1.16, 2.3.1.9; ACETYL-COA-ACETYLTRANSFER-RXN)
   enzyme: acetyl-CoA C-acyltransferase, encoded by POT1 (YIL160C)
   enzyme: acetyl-CoA acetyltransferase, encoded by ERG10 (YPL028W); evidence: experimental. Note: Cytoplasmic acetyl-CoA acetyltransferase catalyzes the first reaction in the mevalonate pathway. [PMID 7989303, 9885152]
2. acetoacetyl-CoA + H2O + acetyl-CoA => H+ + coenzyme A + (S)-3-hydroxy-3-methylglutaryl-CoA (EC 2.3.3.10; HYDROXYMETHYLGLUTARYL-COA-SYNTHASE-RXN)
   enzyme: hydroxymethylglutaryl-CoA synthase, encoded by ERG13 (YML126C); inhibited by coenzyme A, N-ethylmaleimide, arsenite, acetoacetyl-CoA (competitive), p-chloromercuribenzoate, Cd2+, 2-bromoacetyl CoA, phenylarsenious oxide, (S)-3-hydroxy-3-methylglutaryl-CoA (competitive); evidence: experimental. Note: Hydroxymethylglutaryl-CoA synthase catalyzes the second reaction in the mevalonate pathway. [PMID 4561618, 4561617, 5933877, 5933879, 9784867, 9885152]
3. 2 H+ + 2 NADPH + (S)-3-hydroxy-3-methylglutaryl-CoA <=> 2 NADP+ + coenzyme A + (R)-mevalonate (EC 1.1.1.34; 1.1.1.34-RXN)
   enzyme: 3-hydroxy-3methylglutary-CoA reductase, encoded by HMG2 (YLR450W); inhibited by ergosterol; evidence: experimental
   enzyme: 3-hydroxy-3-methylglutaryl-CoA reductase, encoded by HMG1 (YML075C); inhibited by ergosterol; evidence: experimental
4. (R)-mevalonate + ATP <=> H+ + (R)-mevalonate 5-phosphate + ADP (EC 2.7.1.36; MEVALONATE-KINASE-RXN)
   enzyme: mevalonate kinase, encoded by ERG12 (YMR208W); evidence: experimental. Note: Mevalonate kinase catalyzes the fourth reaction in the mevalonate pathway. This is the first reaction in the ATP-requiring part of the pathway leading to isoprenoid formation. [PMID 2161381, 9885152]
5. (R)-mevalonate 5-phosphate + ATP <=> (R)-mevalonate diphosphate + ADP (EC 2.7.4.2; PHOSPHOMEVALONATE-KINASE-RXN)
   enzyme: phosphomevalonate kinase, encoded by ERG8 (YMR220W); evidence: experimental, PMID 1846667
6. (R)-mevalonate diphosphate + ATP => phosphate + CO2 + isopentenyl diphosphate + ADP (EC 4.1.1.33; DIPHOSPHOMEVALONTE-DECARBOXYLASE-RXN)
   enzyme: mevalonate pyrophosphate decarboxylase, encoded by MVD1 (YNR043W)
   enzyme: mevalonate diphosphate decarboxylase, encoded by MVD1 (YNR043W); Km ATP 61 µM, (R)-mevalonate diphosphate 123 µM; kcat (R)-mevalonate diphosphate 4.9 /s; evidence: experimental, PMID 9244250, 15169949
7. isopentenyl diphosphate <=> dimethylallyl diphosphate (EC 5.3.3.2; IPPISOM-RXN)
   enzyme: IPP isomerase, encoded by IDI1 (YPL117C); evidence: experimental, PMID 2681212. Note: IPP isomerase catalyzes the seventh reaction in the mevalonate pathway. The reaction is an interconversion of isopentenyl diphosphate (IPP) and dimethylallyl diphosphate (DMAPP) by a stereoselective antarafacial transposition of hydrogen. [PMID 1390779, 2681212, 9885152]

Genes (9): POT1, ERG10, ERG13, HMG2, HMG1, ERG12, ERG8, MVD1, IDI1
